Last steps of the macrolide biosynthesis in Streptomyces venezuelae
PMC2939310
